SERTAD3 (SERTA domain containing 3)
Homo sapiens, CollecTRI2

Regulator class: candidate transcription cofactor
Content: signed links from curated resources and from text mining of abstracts (ExTRI2); counts in brackets are statements of an increase or a decrease

Targets with no sign in the literature, given a positive sign by the database's default rules (3):
- CDKN1A (cyclin dependent kinase inhibitor 1A): ExTRI2; PMID 32606766
- MAPK14 (mitogen-activated protein kinase 14): ExTRI2; PMID 32606766
- TP53 (tumor protein p53): ExTRI2; PMID 32606766
